MNXR166480: prostamide/prostaglandin F2alpha synthase

Reaction: [thioredoxin]-dithiol + prostamide H2 = [thioredoxin]-disulfide + prostamide F2alpha
Not balanced or not checked.
Compounds:
- [thioredoxin]-dithiol (MNXM1090213; rheaG:10698)
- prostamide H2 (MNXM6399; chebi:53082), C22H37NO5, charge 0, SMILES CCCCC[C@H](O)/C=C/[C@@H]1[C@@H](C/C=C\CCCC(=O)NCCO)[C@@H]2C[C@H]1OO2
- [thioredoxin]-disulfide (MNXM1090214; rheaG:10700)
- prostamide F2alpha (MNXM6398; chebi:53081), C22H39NO5, charge 0, SMILES CCCCC[C@H](O)/C=C/[C@@H]1[C@@H](C/C=C\CCCC(=O)NCCO)[C@@H](O)C[C@H]1O
EC numbers: 1.11.1.20 (prostamide/prostaglandin F2alpha synthase)

The same reaction in each source database:
- Rhea 26373: prostamide F2alpha + [thioredoxin]-disulfide = prostamide H2 + [thioredoxin]-dithiol
